# AMY1C
Organism: Homo sapiens
Identifier: P0DTE8
Protein name: Alpha-amylase 1C

Regulation collected from pathway and interaction resources:
Binding partners, no direction known: MUC7 [Lit-BM-17, SPIKE; PMID 16203048]

Intercellular roles and location: ecm, extracellular, secreted